MNXR187702: reaction in the MetaNetX namespace

Reaction: diphosphate + AMP + Medium-Chain-Acyl-ACPs = ATP + a medium-chain fatty acid + ACP
Not balanced or not checked.
Compounds:
- diphosphate (MNXM11; chebi:33019), HO7P2, charge -3, SMILES [H]OP(=O)([O-])OP(=O)([O-])[O-]
- AMP (MNXM728294; chebi:456215), C10H12N5O7P, charge -2, SMILES NC1=NC=NC2=C1N=CN2[C@@H]1O[C@H](COP(=O)([O-])[O-])[C@@H](O)[C@H]1O
- Medium-Chain-Acyl-ACPs (MNXM744257; seedM:cpd36564), C20H35N3O9PS*3, charge 0, SMILES [*]CCCCCC(=O)SCCNC(=O)CCNC(=O)[C@H](O)C(C)(C)COP(=O)([O-])OC[C@H]([NH2+][*])C([*])=O
- ATP (MNXM3; chebi:30616), C10H12N5O13P3, charge -4, SMILES NC1=NC=NC2=C1N=CN2[C@@H]1O[C@H](COP(=O)([O-])OP(=O)([O-])OP(=O)([O-])[O-])[C@@H](O)[C@H]1O
- a medium-chain fatty acid (MNXM61283; chebi:59558), CO2*, charge -1, SMILES [*]C(=O)[O-]
- ACP (MNXM740696; seedM:cpd11493)

The same reaction in each source database:
- ModelSEED rxn47901: ATP + ACP + Medium-chain-fatty-acids = PPi + AMP + Medium-Chain-Acyl-ACPs
